Pentose Phosphate Pathway in Mycobacterium tuberculosis H37Rv
Subsystem of OptFlux repository model iNJ661m, a genome-scale metabolic model of Mycobacterium tuberculosis H37Rv. It holds 11 reactions and 12 genes.

reaction | equation | compartment | EC | gene rule | PMID
deoxyribose phosphate aldolase | 2-Deoxy-D-ribose-5-phosphate → Acetaldehyde + Glyceraldehyde-3-phosphate | cytoplasm | 4.1.2.4 | deoC [Rv0478] | -
transaldolase | Glyceraldehyde-3-phosphate + Sedoheptulose-7-phosphate ⇌ D-Erythrose-4-phosphate + D-Fructose-6-phosphate | cytoplasm | 2.2.1.2 | tal [Rv1448c] | -
transketolase | D-Erythrose-4-phosphate + D-Xylulose-5-phosphate ⇌ D-Fructose-6-phosphate + Glyceraldehyde-3-phosphate | cytoplasm | 2.2.1.1 | tkt [Rv1449c] | -
transketolase | alpha-D-Ribose-5-phosphate + D-Xylulose-5-phosphate ⇌ Glyceraldehyde-3-phosphate + Sedoheptulose-7-phosphate | cytoplasm | 2.2.1.1 | tkt [Rv1449c] | -
glucose 6 phosphate dehydrogenase | D-Glucose-6-phosphate + Nicotinamide-adenine-dinucleotide-phosphate → 6-phospho-D-glucono-1-5-lactone + H + Nicotinamide-adenine-dinucleotide-phosphate-reduced | cytoplasm | - | zwf2 [Rv1447c] or zwf1 [Rv1121] | -
6 phosphogluconolactonase | 6-phospho-D-glucono-1-5-lactone + H2O → 6-Phospho-D-gluconate + H | cytoplasm | 3.1.1.31 | devB [Rv1445c] | -
phosphogluconate dehydrogenase | 6-Phospho-D-gluconate + Nicotinamide-adenine-dinucleotide-phosphate → CO2 + Nicotinamide-adenine-dinucleotide-phosphate-reduced + D-Ribulose-5-phosphate | cytoplasm | 1.1.1.351, 1.1.1.44 | gnd1 [Rv1844c] or gnd2 [Rv1122] | -
ribulose 5 phosphate 3 epimerase | D-Ribulose-5-phosphate ⇌ D-Xylulose-5-phosphate | cytoplasm | 5.1.3.1 | rpe [Rv1408] | -
ribose 5 phosphate isomerase | alpha-D-Ribose-5-phosphate ⇌ D-Ribulose-5-phosphate | cytoplasm | 5.3.1.6 | rpiB [Rv2465c] | -
ribokinase | ATP + D-Ribose → ADP + H + alpha-D-Ribose-5-phosphate | cytoplasm | 2.7.1.15 | rbsK [Rv2436] | -
phosphoribosylpyrophosphate synthetase | ATP + alpha-D-Ribose-5-phosphate ⇌ AMP + H + 5-Phospho-alpha-D-ribose-1-diphosphate | cytoplasm | 2.7.6.1 | prsA [Rv1017c] | -

Genes: deoC, zwf2, zwf1, gnd1, gnd2, devB, prsA, rbsK, rpe, rpiB, tal, tkt